# RPL3
Organism: Homo sapiens
Identifier: P39023
Protein name: Large ribosomal subunit protein uL3

Regulation collected from pathway and interaction resources:
1. EIF6 (Eukaryotic translation initiation factor 6) activates RPL3 [HINT, SPIKE, Wang; PMID 17353931, 32669547, 36909531, 37410842, 37491604, 38383785]
2. MAP3K1 (Mitogen-activated protein kinase kinase kinase 1) acts on RPL3 [PhosphoPoint, SPIKE; PMID 14743216, 17145710]
3. MAP3K14 (Mitogen-activated protein kinase kinase kinase 14) acts on RPL3 [PhosphoPoint, SPIKE; PMID 14743216, 17145710]
4. Signalling regulators without a cited paper, each activates RPL3: EIF5B [Wang]
5. MYC (Myc proto-oncogene protein) induces transcription of RPL3 [DoRothEA-A, HTRI, HTRIdb, IntAct, TFactS, DoRothEA confidence A; PMID 11983916, 12747840, 14519204]
6. AR (Androgen receptor) induces transcription of RPL3 [ExTRI, HTRIdb; PMID 12390891, 20610535]
7. HIF1A (Hypoxia-inducible factor 1-alpha) regulates transcription of RPL3 [HTRIdb, JASPAR, PAZAR, DoRothEA confidence C; PMID 19828020]
8. KHSRP (Far upstream element-binding protein 2) regulates transcription of RPL3 [TRRUST; PMID 21705779]
9. NPM1 (Nucleophosmin) induces transcription of RPL3 [TRRUST; PMID 21705779]
10. Binding partners, no direction known: NDRG1 [HPRD, SPIKE; PMID 17220478, 17145710]; RPL24 [HINT, Wang; PMID 23636399, 25901680, 25957688, 27665925, 29143818, 31080011, 31160784, 32268098, 32601485, 32669547, 32680882, 32687489, 33009412, 33479117, 35674491, 36259929, 36909531, 37020024, 37992713, 38227611, 38383785, 38383789]; RPS6 [HINT, Wang; PMID 23636399, 31160784, 32268098, 37020024]

Intercellular roles and location: ecm, intracellular